Sars2 (MGI:MGI:1919234)
GO-CAM causal activity model. Organism: Mus musculus.

Other statements:
- Sars2 (located in mitochondrion) [direct assay: PMID 15081407]